Curated chemical-gene interactions, Comparative Toxicogenomics Database (part 2 of 4)
Organism: Homo sapiens

- HCK, HCLS1, HELLS, HERC6, HLA-DMB, HLA-DPA1, HLA-DRA, HNRNPF, HS3ST1, HS3ST3A1, HSPD1, IFI30, IFI35, IGFBP3, IGFL1, IKBIP, IKBKE, IL10RA, IL12RB1, IL13RA1, IL13RA2, IL16, IL18BP, IL18RAP, IL19, IL1R2, IL1RAP, IL21R, IL22RA2, IL24, IL26, IL27RA, IL2RB, IL2RG, IL36G, IL4I1, ILF3, INA, IPCEF1, IRAG2, IRF1, IRF4, IRF5, IRF7, ISYNA1, ITGA4, ITGAL, ITGAM, ITGAX, ITGB2, ITGB6, ITK, IVL, JAK3, JAML, JCHAIN, JPT1, KBTBD8, KCNE4, KCNJ15, KCTD5, KIF14, KIF18B, KIF21B, KIF2A, KIF5C, KLHDC7B, KLK10, KLK13, KLK6, KLRK1, KMO, KPNA2, KRT16, L3HYPDH, LAD1, LAIR1, LARP1B, LAT2, LCK, LEO1, LILRA2, LILRB2, LILRB3, LILRB5, LINC00520, LINC01215, LLPH, LMNB2, LRR1, LRRC8B, LSM10, LST1, LTAP1, LTB, LTB4R, LTF, LY6D, LYPD1, LYZ, MAD2L1, MAD2L2, MAGOHB, MAP3K14, MAP4K1, MAP4K4, MAPK13, MAPKAPK3, MARS1, MCM10, MCM2, MCM5, MCM6, MCMBP, MCTP2, MELK, MICAL1, MIR155HG, MIR17HG, MIR22HG, MIR503HG, MKI67, MMP1, MMP12, MMP19, MMP3, MND1, MOB1A, MOB3B, MOXD1, MPHOSPH9, MR1, MRC1, MROH1, MRPL20, MRPL50, MT1H, MT1M, MTFR2, MTRR, MVP, MYBL1, MYO19, MYO1F, MYO1G, MYO5A, NAA20, NAA25, NAGA, NAPG (PMID 25583101)
- NAPSB, NAV1, NCAPG, NCAPH2, NCF2, NCKAP1L, NCOA7, NDC1, NDC80, NEK6, NELL2, NETO2, NFE2L3, NFKB1, NFKBIB, NIBAN3, NLRC4, NME1, NMT1, NNMT, NOD2, NOP16, NOP56, NPM3, NSD2, NTMT1, NUF2, NUP50, OAS3, OSBPL3, OSTC, P2RX5, P2RY8, PACC1, PAG1, PAICS, PANX2, PARP8, PARP9, PARPBP, PARVG, PASK, PAX1, PCDH7, PCGF5, PCLAF, PCNA, PDCD11, PDCD2L, PDE7A, PDIA4, PDSS1, PDZK1IP1, PGGHG, PGK1, PGM2, PHF19, PI15, PIEZO1, PIK3CD, PIK3CG, PIK3R5, PIM1, PLA2G2A, PLAC8, PLAGL2, PLAU, PLAUR, PLCXD2, PLEK, PLEK2, PMCH, PMM2, PNP, PNPLA6, PNPT1, POLE2, POLR2D, POLR3G, POP1, POU2F2, PPAN, PPHLN1, PPIB, PPP1R10, PPP1R3C, PPP2R2C, PPP6R1, PRDM1, PRELID1, PREP, PREX1, PRF1, PRKAA1, PRRG4, PRSS2, PRSS3, PRSS53, PSD4, PSMA3, PSMB10, PSMB9, PSMD6, PSTPIP1, PTBP3, PTGER4, PTPN6, PTPN7, PTPRO, PUM3, PVT1, PWP2, PYCARD, PYCR2, QSOX2, RAB22A, RAB8B, RABIF, RAD51, RAD51AP1, RALA, RALGPS2, RAN, RANGAP1, RASAL3, RASSF2, RCC1, RCSD1, RESF1, RGS18, RGS19, RGS20, RHBDF2, RHOF, RIPK1, RIPK3, RIPOR3, RIT1, RLIM, RNASE6, RNF144B, RNF34, RPAIN, RPP40, RPS16, RPS27, RPS6KA3, RRM2, RRP12, RRP15 (PMID 25583101)
- RSPO3, RTP4, S100A14, S100A2, S100A6, S1PR2, SAMD3, SAMD9L, SASH3, SCN9A, SCO2, SDK1, SECTM1, SELE, SELENOI, SELL, SELP, SEPSECS, SEPTIN1, SERPINA1, SERPINB13, SERPINB4, SERTAD1, SFN, SH2B3, SIGLEC1, SIGLEC10, SIRPA, SIRPB1, SIRPG, SIT1, SKAP1, SLA, SLA2, SLAMF1, SLAMF6, SLAMF8, SLC12A8, SLC12A9, SLC16A1-AS1, SLC16A6, SLC25A15, SLC25A28, SLC27A3, SLC27A4, SLC2A5, SLC2A6, SLC30A6, SLC35A2, SLC36A1, SLC4A8, SLC7A7, SLC9A1, SLF1, SLFN11, SMAP2, SMC2, SNHG12, SNHG3, SNX10, SNX20, SOCS1, SOCS3, SOD2, SPC25, SPIB, SPRR1A, SPRR1B, SPRR2B, SPRR2C, SPRR2G, SPRR3, SPTY2D1, SRR, SRSF2, SSR1, ST8SIA1, ST8SIA4, STAMBPL1, STARD4, STAT4, STEAP2, STK10, STT3A, STYK1, SUSD1, SUV39H2, SYK, SYT11, TAF1A, TAF5L, TAGLN2, TAP1, TAP2, TASL, TASOR, TBC1D10C, TBC1D31, TC2N, TCN1, TDO2, TDP1, TDRD7, TENT5B, TEX101, TFPT, TGM1, TGM3, THEMIS2, THG1L, THY1, TICAM1, TIFAB, TIMM17A, TK1, TLE3, TLR2, TMEFF1, TMEM165, TMEM170A, TMEM176A, TMEM176B, TMEM200A, TMEM248, TMEM45B, TMEM71, TMPRSS4, TMTC1, TMX1, TNC, TNFAIP2, TNFAIP3, TNFSF11, TNFSF14, TNIP1, TOE1, TP53RK, TPM3, TRABD2A, TRADD, TRAF3IP3, TRAF4, TRAFD1, TRAM1, TRAT1, TRBC1, TRGC1, TRIM10, TRIM16, TRIM21 (PMID 25583101)
- TRIM38, TRIP13, TRMT6, TSEN15, TTC39A, TTC9, TTF2, TTK, TTYH3, TUBB6, TWF1, TYMP, TYMS, UBA6, UBASH3A, UBE2T, UBE2Z, UBE3C, UBR1, UCK2, UCP2, USP24, UTP14A, VARS1, VAV1, VCAM1, WDFY4, WDR4, WDR77, XCL1, XPO4, XPO6, XRCC4, YTHDC2, ZBED10P, ZC3H8, ZCCHC10, ZFYVE28, ZNF195, ZNF200, ZNF655, ZRSR2P1, ZWILCH, ZWINT (PMID 25583101)
- AHR, ANKRD20A8P, ARL4A, ARL5B, BCL3, BEND2, BMP6, BTG3, C2, CAVIN2, CCL20, CCL4, CD69, CD83, CFAP20, CFL2, CIRSR, CLEC1B, CLIC4, CLUHP3, COXFA4L3, CRY1, CTTN, CXorf65, DDIT3, DDX11L2, DLGAP1-AS1, DNAJB1, DUSP10, DUSP8, EIF1B, EMP1, ENKUR, EREG, ERMN, F3, FAXDC2, FOSB, GABARAPL1, GADD45B, GATA3, GMPR, GNAO1, GPR132, GPR84, HBP1, HDC, HIVEP1, HLA-DQB1, HMGCS1, ICOS, ID1, IFFO2, IFNG, IL1A, IL1RN, IL23A, IL6, INSIG1, IRAK2, JMY, JOSD1, JUN, JUND, KCNJ2, LDLR, LMNA, MAPK6, MARCKS, MFAP3L, MFSD2A, MIR21, MLF1, MTURN, MYADM, NCR3LG1, NFKBID, NINJ1, NIPAL4, NLRP3, NOCT, NR1D2, NR4A2, NR4A3, OR4K2, PAK1, PCDHA3, PELI1, PER1, PFKFB3, PHLDA1, PIGA, PIM3, PLK3, PMAIP1, PRC1, PRXL2C, PTGES, RAB30, RASGEF1B, RBPMS2, RELB, RGCC, RGS1, RGS6, RHBDD2, RHOH, RLF, RNF19B, SAMD8, SAMSN1, SDC4, SDE2, SELENOK, SERPINB2, SERPINB9P1, SH3BGRL2, SIK1, SLC71A1, SLC7A5, SMAD7, SMOX, SNORD74, SNORD75, TAMALIN, TAPBP, TENT5C, THBS1, TIPARP, TREML1, TSPYL2, WHAMM, ZBTB10, ZBTB21, ZBTB43, ZBTB5, ZC3H12A, ZDBF2, ZNF136, ZNF267, ZNF331 (PMID 23195993)
- AURKA, BIRC5, BUB1B, CCNB2, CDC25B, CKS2, KIF2C, NEK2, NUSAP1, PAK3, PBK, PLK1, PTTG1, SMC4, SPAG5, TENT4A, TPX2 (PMID 19031421)
- ACTA2, COL1A1, ICAM1, IL1B, TNF (PMID 19781536)
- CCL3, CXCL8, PPBP (PMID 23624239)
- FOS, GSTA1, MT2A (PMID 14971665)
- CASP8, ETS2 (PMID 21054559)
- CDKN1A, MDM2 (PMID 24068677)
- EMB, PRKCZ (PMID 14575637)
- HMOX1, NQO1 (PMID 19033392)
- KDM3A (PMID 20881000)
- MMP2 (PMID 16581223)
- MMP9 (PMID 21401309)
- NDRG1 (PMID 15341671)
- SERPINE1 (PMID 11504687)
- VEGFA (PMID 19403854)

The compound affects the expression of mRNA:
- ADK, ARFGEF1, ART2B, ASCL2, ASIC5, ATP2A3, BCL2A1A, BCL2L11, BRIX1, CCL11, CCR2, CCR5, CD44, CD46, CDX4, CHL1, CHRM4, CLDN3, CLDN5, CLU, CREM, CRKL, CX3CL1, CYP1B1, CYP24A1, CYP4A14, DCAF8L, DCC, DNAAF11, DPPA2, ELL2, EPHA7, FAHD1, FOXB1, FXYD3, FZD4, GEM, GNRHR, GRIA2, GSTM3, H2-T3, HMX1, HNF1B, HOXD1, HSPA1L, IBSP, IFNG, IFT27, IL2RA, IL36RN, INHBB, ITGAL, JAG2, JAK2, KCNMA1, KLRG1, KRT10, LIPA, LY6S, MAFB, MAP4K2, MARK1, MCM7, MEF2A, MGP, MMP12, MRM3, MS4A2, MTTP, MX1, MYH3, MYT1L, NACA, NCOA4, NCR1, NDUFB6, NDUFC2, NOMO1, NPR1, POLK, PRPF39, PRSS2, PTH, PTPN22, PVT1, RRH, SCN1A, SEC24B, SELP, SEPTIN5, SFPQ, SLC2A5, SLC35A4, SLC38A2, SNCG, SPINT2, SPMAP2, SVS4, SVS6, TCRB-J, TFAP2B, TRPC6, TSC1, TYRO3, UNC93B1, VAMP7, VDR, VMN2R37, VPS35, WBP1, XIST, ZIC3 (PMID 14575637)

The compound results in increased expression of protein:
- CD86, KEAP1 (PMID 19033392)
- MMP2, MMP9 (PMID 24840272)
- CD274 (PMID 23624239)
- HMOX1 (PMID 23788629)
- ICAM1 (PMID 15715515)
- KDM3A (PMID 20881000)
- MT2A (PMID 19097988)
- NDRG1 (PMID 15341671)
- SATB2 (PMID 26780400)
- UBE2E1 (PMID 16870173)
- VEGFA (PMID 9390328)

The compound results in decreased expression of protein:
- MSRA, MSRB3 (PMID 25979628)
- BCL2 (PMID 31953414)
- CLEC4A (PMID 23624239)
- MDM4 (PMID 24068677)
- SPRY2 (PMID 20881000)
- UBE2A (PMID 16870173)

The compound results in increased activity of protein:
- MMP2, MMP9 (PMID 21401309)
- ACO1 (PMID 16386771)
- CASP3 (PMID 21376802)
- CASR (PMID 19781536)
- SP1 (PMID 19403854)

The compound binds to protein:
- CDC20 (PMID 16497171)
- HDAC8 (PMID 16681389)
- HTN3 (PMID 21741339)
- PRNP (PMID 17126907)

The compound results in increased expression of:
- CXCL8 (PMID 20632048)
- ICAM1 (PMID 7864660)
- PTGS2 (PMID 21486220)
- TIMP1 (PMID 21401309)

The compound results in increased cleavage of protein:
- CASP3, CASP8 (PMID 24840272)
- CASP9 (PMID 31953414)

The compound results in increased phosphorylation of protein:
- MAPK1, MAPK3 (PMID 17045426)
- SRC (PMID 19403854)

The compound analog affects the expression of protein:
- BAX, BCL2 (PMID 23776134)

The compound results in increased secretion of protein:
- CCL2 (PMID 24840272)
- IL5 (PMID 15059101)

The compound results in decreased ubiquitination of protein:
- H2AC20, H2BC26 (PMID 16870173)

The compound results in increased ubiquitination of protein:
- H2AC20, H2BC26 (PMID 16870173)

The compound results in increased methylation of protein:
- H2BC26 (PMID 16870173)
- H3-4 (PMID 16648469)

The compound results in decreased susceptibility to protein:
- IGF1, IGF2 (PMID 16485066)

The compound binds to protein alternative form:
- APP (PMID 15699049)

The compound analog results in increased activity of protein:
- CASP3 (PMID 23776134)

The compound analog results in increased expression of mRNA:
- CXCL8 (PMID 23724284)

The compound results in decreased methylation of protein:
- H2BC26 (PMID 16870173)

The compound affects the localization of protein:
- HIF1A (PMID 21401309)

The compound results in increased stability of protein:
- HIF1A (PMID 16877034)

The compound binds to protein modified form:
- SERPINA1 (PMID 25579632)

The compound results in decreased stability of protein:
- SERPINE1 (PMID 21280127)

The compound analog results in increased expression of protein:
- TP53 (PMID 23776134)

The compound results in increased methylation of gene:
- ZEB1 (PMID 39326548)

Interactions in context:
- A1BG protein binds to the compound (PMID 23896426)
- A2M protein binds to the compound (PMID 23896426)
- the compound inhibits the reaction [Magnesium results in increased activity of ABCB1 protein] (PMID 2900677)
- ferric sulfate inhibits the reaction [the compound results in increased activity of ACO1 protein] (PMID 16877034)
- Iron inhibits the reaction [the compound results in increased activity of ACO1 protein] (PMID 16877034)
- [2-quinoxaline-carboxamide-N-adamantan-1-yl binds to and results in decreased activity of CASR protein] inhibits the reaction [the compound results in increased expression of ACTA2 mRNA] (PMID 19781536)
- trichostatin A inhibits the reaction [the compound affects the expression of ADK mRNA] (PMID 14575637)
- AGT protein binds to the compound (PMID 23896426)
- AHSG protein binds to the compound (PMID 23896426)
- [nickel chloride results in increased abundance of the compound] which results in increased phosphorylation of AKT1 protein (PMID 30724446)
- ALB protein binds to the compound (PMID 23896426)
- AMBP protein binds to the compound (PMID 23896426)
- [nickel chloride results in increased abundance of the compound] which results in decreased methylation of ANGPTL4 promoter (PMID 34571076)
- [nickel chloride results in increased abundance of the compound] which results in increased expression of ANGPTL4 mRNA (PMID 34571076)
- [nickel chloride results in increased abundance of the compound] which results in increased expression of ANGPTL4 protein (PMID 34571076)
- TET1 protein affects the reaction [[nickel chloride results in increased abundance of the compound] which results in increased expression of ANGPTL4 mRNA] (PMID 34571076)
- TET1 protein affects the reaction [[nickel chloride results in increased abundance of the compound] which results in increased expression of ANGPTL4 protein] (PMID 34571076)
- APCS protein binds to the compound (PMID 23896426)
- APOA1 protein binds to the compound (PMID 23896426)
- APOA2 protein binds to the compound (PMID 23896426)
- APOA4 protein binds to the compound (PMID 23896426)
- APOB protein binds to the compound (PMID 23896426)
- APOC2 protein binds to the compound (PMID 23896426)
- APOC3 protein binds to the compound (PMID 23896426)
- APOD protein binds to the compound (PMID 23896426)
- APOE protein binds to the compound (PMID 23896426)
- APOL1 protein binds to the compound (PMID 23896426)
- trichostatin A inhibits the reaction [the compound affects the expression of ARFGEF1 mRNA] (PMID 14575637)
- trichostatin A inhibits the reaction [the compound affects the expression of ART2B mRNA] (PMID 14575637)
- trichostatin A inhibits the reaction [the compound affects the expression of ASCL2 mRNA] (PMID 14575637)
- trichostatin A inhibits the reaction [the compound affects the expression of ASIC5 mRNA] (PMID 14575637)
- [the compound co-treated with austenitic steel analog] results in increased expression of ATG12 mRNA (PMID 23638002)
- [the compound co-treated with austenitic steel analog] results in increased expression of ATG5 mRNA (PMID 23638002)
- [the compound co-treated with austenitic steel analog] results in increased expression of ATG7 mRNA (PMID 23638002)
- ATP13A2 protein results in decreased susceptibility to the compound (PMID 22847264)
- ATP13A2 results in increased susceptibility to the compound (PMID 22768177)
- trichostatin A inhibits the reaction [the compound affects the expression of ATP2A3 mRNA] (PMID 14575637)
- [cobalt ferrite binds to the compound] which results in increased expression of BAX protein (PMID 36073959)
- [Lead co-treated with Cadmium co-treated with Mercury co-treated with Copper co-treated with Zinc co-treated with Manganese co-treated with Chromium co-treated with the compound] results in increased expression of BAX protein (PMID 29115570)
- Luteolin affects the reaction [[Lead co-treated with Cadmium co-treated with Mercury co-treated with Copper co-treated with Zinc co-treated with Manganese co-treated with Chromium co-treated with the compound] results in increased expression of BAX protein] (PMID 29115570)
- [nickel chloride results in increased abundance of the compound] which results in increased expression of BAX protein (PMID 31943712)
- the compound results in increased expression of and results in increased cleavage of BAX protein (PMID 31953414)
- Resveratrol inhibits the reaction [[nickel chloride results in increased abundance of the compound] which results in increased expression of BAX protein] (PMID 31943712)
- [cobalt ferrite binds to the compound] which results in decreased expression of BCL2 protein (PMID 36073959)
- [Quercetin analog co-treated with the compound] results in decreased expression of BCL2 protein (PMID 20577783)
- trichostatin A inhibits the reaction [the compound affects the expression of BCL2A1A mRNA] (PMID 14575637)
- trichostatin A inhibits the reaction [the compound affects the expression of BCL2L11 mRNA] (PMID 14575637)
- [Quercetin analog co-treated with the compound] results in decreased expression of BIRC5 protein (PMID 20577783)
- trichostatin A inhibits the reaction [the compound affects the expression of BRIX1 mRNA] (PMID 14575637)
- C1QB protein binds to the compound (PMID 23896426)
- C1R protein binds to the compound (PMID 23896426)
- C1S protein binds to the compound (PMID 23896426)
- C3 protein binds to the compound (PMID 23896426)
- C4B protein binds to the compound (PMID 23896426)
- C4BPA protein binds to the compound (PMID 23896426)
- C5 protein binds to the compound (PMID 23896426)
- C6 protein binds to the compound (PMID 23896426)
- C7 protein binds to the compound (PMID 23896426)
- C8A protein binds to the compound (PMID 23896426)
- C8B protein binds to the compound (PMID 23896426)
- C8G protein binds to the compound (PMID 23896426)
- C9 protein binds to the compound (PMID 23896426)
- the compound inhibits the reaction [CACNA1E protein results in increased transport of Calcium] (PMID 10669483)
- the compound inhibits the reaction [CACNA1H protein results in increased transport of Calcium] (PMID 9930755)
- [nickel chloride results in increased abundance of the compound] which results in increased cleavage of CASP1 protein (PMID 31943712)
- Resveratrol inhibits the reaction [[nickel chloride results in increased abundance of the compound] which results in increased cleavage of CASP1 protein] (PMID 31943712)
- [cobalt ferrite binds to the compound] which results in increased expression of CASP3 protein modified form (PMID 36073959)
- [Lead co-treated with Cadmium co-treated with Mercury co-treated with Copper co-treated with Zinc co-treated with Manganese co-treated with Chromium co-treated with the compound] results in increased cleavage of CASP3 protein (PMID 29115570)
- Luteolin inhibits the reaction [[Lead co-treated with Cadmium co-treated with Mercury co-treated with Copper co-treated with Zinc co-treated with Manganese co-treated with Chromium co-treated with the compound] results in increased cleavage of CASP3 protein] (PMID 29115570)
- [nickel chloride results in increased abundance of the compound] which results in increased cleavage of CASP3 protein (PMID 31943712)
- [the compound co-treated with austenitic steel analog] results in increased expression of CASP3 mRNA (PMID 23638002)
- the compound results in increased cleavage of and results in increased activity of CASP3 protein (PMID 24068677)
- [Quercetin analog co-treated with the compound] results in increased activity of CASP3 protein (PMID 20577783)
- Resveratrol inhibits the reaction [[nickel chloride results in increased abundance of the compound] which results in increased cleavage of CASP3 protein] (PMID 31943712)
- TP53 protein affects the reaction [the compound results in increased cleavage of and results in increased activity of CASP3 protein] (PMID 24068677)
- the compound results in increased cleavage of and results in increased activity of CASP7 protein (PMID 24068677)
- benzyloxycarbonyl-isoleucyl-glutamyl-threonyl-aspartic acid fluoromethyl ketone inhibits the reaction [the compound results in increased cleavage of CASP8 protein] (PMID 24840272)
- [cobalt ferrite binds to the compound] which results in increased expression of CASP8 protein modified form (PMID 36073959)
- [the compound co-treated with austenitic steel analog] results in increased expression of CASP8 mRNA (PMID 23638002)
- [cobalt ferrite binds to the compound] which results in increased expression of CASP9 protein modified form (PMID 36073959)
- [Lead co-treated with Cadmium co-treated with Mercury co-treated with Copper co-treated with Zinc co-treated with Manganese co-treated with Chromium co-treated with the compound] results in increased cleavage of CASP9 protein (PMID 29115570)
- Luteolin inhibits the reaction [[Lead co-treated with Cadmium co-treated with Mercury co-treated with Copper co-treated with Zinc co-treated with Manganese co-treated with Chromium co-treated with the compound] results in increased cleavage of CASP9 protein] (PMID 29115570)
- [the compound co-treated with austenitic steel analog] results in increased expression of CASP9 mRNA (PMID 23638002)
- [Quercetin analog co-treated with the compound] results in increased activity of CASP9 protein (PMID 20577783)
- [2-quinoxaline-carboxamide-N-adamantan-1-yl binds to and results in decreased activity of CASR protein] inhibits the reaction [the compound results in increased abundance of Calcium] (PMID 19781536)
- [2-quinoxaline-carboxamide-N-adamantan-1-yl binds to and results in decreased activity of CASR protein] inhibits the reaction [the compound results in increased expression of COL1A1 mRNA] (PMID 19781536)
- [2-quinoxaline-carboxamide-N-adamantan-1-yl binds to and results in decreased activity of CASR protein] inhibits the reaction [the compound results in increased expression of ICAM1 mRNA] (PMID 19781536)
- [2-quinoxaline-carboxamide-N-adamantan-1-yl binds to and results in decreased activity of CASR protein] inhibits the reaction [the compound results in increased expression of IL1B mRNA] (PMID 19781536)
- [2-quinoxaline-carboxamide-N-adamantan-1-yl binds to and results in decreased activity of CASR protein] inhibits the reaction [the compound results in increased expression of TNF mRNA] (PMID 19781536)
- [2-quinoxaline-carboxamide-N-adamantan-1-yl binds to and results in decreased activity of CASR protein] which results in decreased susceptibility to the compound (PMID 19781536)
- CASR protein affects the reaction [the compound results in increased abundance of Calcium] (PMID 19781536)
- CAT protein affects the reaction [the compound results in increased expression of PTGS2] (PMID 21486220)
- [cobalt ferrite binds to the compound] which results in decreased expression of CAT protein (PMID 36073959)
- trichostatin A inhibits the reaction [the compound affects the expression of CCL11 mRNA] (PMID 14575637)
- [Asbestos, Serpentine results in increased abundance of [Magnesium co-treated with Chromium co-treated with the compound co-treated with Cobalt]] which results in increased expression of CCL2 mRNA (PMID 38605572)
- the compound results in increased expression of and results in increased secretion of CCL3 protein (PMID 23624239)
- [the compound co-treated with austenitic steel analog] results in increased expression of CCNA1 mRNA (PMID 23638002)
- [the compound co-treated with austenitic steel analog] results in decreased expression of CCND1 mRNA (PMID 23638002)
- [the compound co-treated with austenitic steel analog] results in increased expression of CCNE2 mRNA (PMID 23638002)
- trichostatin A inhibits the reaction [the compound affects the expression of CCR2 mRNA] (PMID 14575637)
- trichostatin A inhibits the reaction [the compound affects the expression of CCR5 mRNA] (PMID 14575637)
- trichostatin A inhibits the reaction [the compound affects the expression of CCR6 mRNA] (PMID 14575637)
- [Asbestos, Serpentine results in increased abundance of [Magnesium co-treated with Chromium co-treated with the compound co-treated with Cobalt]] which results in increased expression of CD163 mRNA (PMID 38605572)
- trichostatin A inhibits the reaction [the compound affects the expression of CD44 mRNA] (PMID 14575637)
- trichostatin A inhibits the reaction [the compound affects the expression of CD46 mRNA] (PMID 14575637)
- TP53 protein affects the reaction [the compound results in increased expression of CDKN1A mRNA] (PMID 24068677)
- trichostatin A inhibits the reaction [the compound affects the expression of CDX4 mRNA] (PMID 14575637)
- 2-((aminocarbonyl)amino)-5-(4-fluorophenyl)-3-thiophenecarboxamide inhibits the reaction [[the compound co-treated with lipopolysaccharide, E. coli O26-B6] results in increased expression of CEBPB protein] (PMID 35623502)
- N'-(7-fluoroH-pyrrolo(1,2-a)quinoxalin-4-yl)pyrazine-2-carbohydrazide promotes the reaction [[the compound co-treated with lipopolysaccharide, E. coli O26-B6] results in increased expression of CEBPB protein] (PMID 35623502)
- [the compound co-treated with lipopolysaccharide, E. coli O26-B6] results in increased expression of CEBPB protein (PMID 35623502)
- CFB protein binds to the compound (PMID 23896426)
- CFH protein binds to the compound (PMID 23896426)
- CFI protein binds to the compound (PMID 23896426)
- trichostatin A inhibits the reaction [the compound affects the expression of CHL1 mRNA] (PMID 14575637)
- trichostatin A inhibits the reaction [the compound affects the expression of CHRM4 mRNA] (PMID 14575637)
- CLDN1 gene SNP affects the susceptibility to the compound (PMID 23136956)
- trichostatin A inhibits the reaction [the compound affects the expression of CLDN3 mRNA] (PMID 14575637)
- trichostatin A inhibits the reaction [the compound affects the expression of CLDN5 mRNA] (PMID 14575637)
- CLU protein binds to the compound (PMID 23896426)
- trichostatin A inhibits the reaction [the compound affects the expression of CLU mRNA] (PMID 14575637)
- CP protein binds to the compound (PMID 23896426)
- CPN1 protein binds to the compound (PMID 23896426)
- trichostatin A inhibits the reaction [the compound affects the expression of CREM mRNA] (PMID 14575637)
- trichostatin A inhibits the reaction [the compound affects the expression of CRKL mRNA] (PMID 14575637)
- [nickel chloride results in increased abundance of the compound] which results in increased expression of CRP mRNA (PMID 31943712)
- Resveratrol inhibits the reaction [[nickel chloride results in increased abundance of the compound] which results in increased expression of CRP mRNA] (PMID 31943712)

Compound: Nickel (MeSH D009532)
